Candidate Homo sapiens genes, from OCR of the figure and alias matching: PTH, DKK1, CAT, WNT3A, LRP5, LRP6, AXIN2

Caption: Signaling and cross talk of the PTH and Wnt signaling pathways in osteocytes. In the osteocyte (and late osteoblasts), activation of the canonical Wnt signaling pathway occurs upon simultaneous binding of the secreted glycoprotein Wnt3a (or other Wnts like Wnt 10b for instance) to the seven-helix-receptor frizzled (Fz) family and the coreceptors Lrp 5/6. Binding of Wnt3a to Lrp5/6 changes the conformation of the cytoplasmic receptor domain, causing the recruitment of Axin2 and preventing the phosphorylation of β-catenin by GSK3β and its proteasomal degradation. β-Catenin accumulates in the cytosol and translocates into the nucleus, thereby stimulating the expression of the Lrp5/6 antagonists Dkk1 and sclerostin, and the RANKL inhibitor OPG, via the T-cell factor/lymphoid enhancer factor (Tcf/Lef). PTH binds to its seven-transmembrane-spanning receptor and activates phosphatidyl inositol-specific phospholipase C (PLC), cAMP-dependent protein kinase A (PKA), and the protein kinase C (PKC) downstream signaling cascades, all contributing to the bone anabolic effect of PTH. In addition, PTH signaling cross talks with the Wnt signaling pathway by associating with Lrp6, inhibiting GSK3β, stabilizing β-catenin, and inhibiting the expression of both sclerostin and Dkk1.
Paper: Update on Bone Anabolics in Osteoporosis Treatment: Rationale, Current Status, and Perspectives. Roland Baron, et al. J Clin Endocrinol Metab. 2012 Feb;97(2):311-325. PMC3275361, F3
Pathway figure: Signaling and cross talk of the PTH and Wnt signaling pathways in osteocytes
